# TCF7 (transcription factor 7)

Organism: Homo sapiens
Source: CollecTRI2
Regulator class: DNA-binding transcription factor
Content: signed links from curated resources and from text mining of abstracts (ExTRI2); counts in brackets are statements of an increase or a decrease

Activated targets (76):
- ABCC2 (ATP binding cassette subfamily C member 2): ExTRI2 (2 up, 0 down); PMID 33416164
- IL2 (interleukin 2): ExTRI2, CytReg, NTNU Curated (4 up, 0 down); PMID 23954131, 2088505
- RUNX3 (RUNX family transcription factor 3): ExTRI2; PMID 32341523
- TBX5 (T-box transcription factor 5): ExTRI2; PMID 12490567
- CCND1 (cyclin D1): ExTRI2, NTNU Curated (5 up, 1 down); PMID 12951064, 33416164, 32765792, 22466651, 29363722, 31097406, 34172072, 25869100
- BMP4 (bone morphogenetic protein 4): ExTRI2 (2 up, 0 down); PMID 30778164, 20883686
- CXCL8 (C-X-C motif chemokine ligand 8): ExTRI2 (2 up, 0 down); PMID 32818703
- CDX1 (caudal type homeobox 1): ExTRI2; PMID 17893322
- CCL2 (C-C motif chemokine ligand 2): ExTRI2; PMID 37059724
- SOX2 (SRY-box transcription factor 2): ExTRI2; PMID 23524971
- DNMT1 (DNA methyltransferase 1): ExTRI2 (2 up, 0 down); PMID 31696464
- BCL11B (BCL11 transcription factor B): ExTRI2 (2 up, 0 down); PMID 32789164, 21814277, 32868912
- NT5E (5'-nucleotidase ecto): TFactS; PMID 15149841
- PROX1 (prospero homeobox 1): ExTRI2; PMID 32816913
- GLUL (glutamate-ammonia ligase): ExTRI2 (2 up, 0 down); PMID 36565920, 27612942
- SLC1A2 (solute carrier family 1 member 2): ExTRI2; PMID 27612942
- EPHB2 (EPH receptor B2): ExTRI2, TFactS (2 up, 0 down); PMID 12408869, 33903122
- CD3E (CD3 epsilon subunit of T-cell receptor complex): ExTRI2; PMID 1827138, 1836958, 9796919
- MSLN (mesothelin): TFactS; PMID 15890249
- EOMES (eomesodermin): ExTRI2 (2 up, 1 down); PMID 30814995, 20727791, 24442207, 36562825, 20732636
- FGF8 (fibroblast growth factor 8): ExTRI2; PMID 10090727
- ACVRL1 (activin A receptor like type 1): ExTRI2; PMID 37743483
- CCND2 (cyclin D2): ExTRI2; PMID 30778164
- TAGLN (transgelin): TFactS; PMID 19344627
- IKZF4 (IKAROS family zinc finger 4): ExTRI2; PMID 30837262
- CEACAM5 (CEA cell adhesion molecule 5): TFactS; PMID 15890249
- LEF1 (lymphoid enhancer binding factor 1): ExTRI2, TFactS, DoRothEA_A (3 up, 7 down); PMID 11326276, 15473860, 17335794, 23185135, 23103132, 23159221, 24847765, 17893322 and 2 more
- ICOS (inducible T cell costimulator): ExTRI2; PMID 28652395
- BCL6 (BCL6 transcription repressor): ExTRI2 (5 up, 2 down); PMID 26214740, 26214741, 28930662, 28018990, 28652395, 37862431, 26588880, 31300510
- MMP14 (matrix metallopeptidase 14): ExTRI2; PMID 23812425
- GATA3 (GATA binding protein 3): ExTRI2 (8 up, 0 down); PMID 37540600, 19648923, 32789164, 20980261, 28404635, 21814277
- RUNX1 (RUNX family transcription factor 1): ExTRI2; PMID 22412390, 32868912
- MMP2 (matrix metallopeptidase 2): ExTRI2 (2 up, 0 down); PMID 33001017, 29363722, 22168911
- ME1 (malic enzyme 1): ExTRI2; PMID 31735643
- PROM1 (prominin 1): ExTRI2; PMID 34868900
- AIRE (autoimmune regulator): ExTRI2; PMID 27941786
- ADA (adenosine deaminase): ExTRI2 (2 up, 0 down); PMID 9016677
- TCF3 (transcription factor 3): ExTRI2; PMID 27044748
- DEFA6 (defensin alpha 6): ExTRI2; PMID 24994854
- VEGFA (vascular endothelial growth factor A): TFactS; PMID 16288908, 12810642, 18952601
- ITGB8 (integrin subunit beta 8): ExTRI2; PMID 34868900, 37927471
- MYC (MYC proto-oncogene, bHLH transcription factor): ExTRI2 (8 up, 1 down); PMID 31248836, 21881822, 29642232, 35020836, 36993619, 22466651, 33705946, 31097406 and 3 more
- NES (nestin): ExTRI2; PMID 23524971
- BCL2 (BCL2 apoptosis regulator): ExTRI2, TFactS, DoRothEA_A (3 up, 0 down); PMID 17404573, 12782598, 16288908, 20727791, 19717519
- CTNNB1 (catenin beta 1): ExTRI2 (2 up, 0 down); PMID 33416164, 14645157, 29069662
- DEFA5 (defensin alpha 5): ExTRI2; PMID 24994854
- HNF4A (hepatocyte nuclear factor 4 alpha): ExTRI2; PMID 23966864
- MX1 (MX dynamin like GTPase 1): ExTRI2; PMID 32341523
- SEMA3A (semaphorin 3A): ExTRI2 (2 up, 0 down); PMID 36583231
- AREG (amphiregulin): ExTRI2; PMID 37382276
- CD28 (CD28 molecule): ExTRI2; PMID 36901757, 36562825
- FGFR2 (fibroblast growth factor receptor 2): ExTRI2; PMID 35428876
- CX3CR1 (C-X3-C motif chemokine receptor 1): ExTRI2; PMID 34088768
- CD44 (CD44 molecule (IN blood group)): ExTRI2 (3 up, 0 down); PMID 21881822, 32765792, 26079538, 31097406, 34868900
- TOX2 (TOX high mobility group box family member 2): ExTRI2; PMID 32341523
- IZUMO1R (IZUMO1 receptor, JUNO): ExTRI2; PMID 30837262
- BCL2L1 (BCL2 like 1): ExTRI2, TFactS (5 up, 0 down); PMID 16339534, 17341189, 16585583, 25536344, 19717519
- FOXO1 (forkhead box O1): ExTRI2; PMID 30814995
- FOSL1 (FOS like 1, AP-1 transcription factor subunit): ExTRI2 (5 up, 0 down); PMID 31248836, 34309413
- ID3 (inhibitor of DNA binding 3): ExTRI2 (2 up, 0 down); PMID 30814995, 28652395
- SHH (sonic hedgehog signaling molecule): ExTRI2; PMID 20883686
- EPHB3 (EPH receptor B3): TFactS; PMID 12782598, 12408869
- ZEB2 (zinc finger E-box binding homeobox 2): ExTRI2; PMID 30814995
- SNAI2 (snail family transcriptional repressor 2): ExTRI2, TRRUST, DoRothEA_A (2 up, 0 down); PMID 20128911, 36224570
- PGAM5 (PGAM family member 5, mitochondrial serine/threonine protein phosphatase): ExTRI2; PMID 31735643
- FGF10 (fibroblast growth factor 10): ExTRI2; PMID 12490567
- BAX (BCL2 associated X, apoptosis regulator): ExTRI2; PMID 29363722
- SOX9 (SRY-box transcription factor 9): ExTRI2; PMID 35428876, 27522523
- BIRC5 (baculoviral IAP repeat containing 5): TFactS, DoRothEA_A (2 up, 0 down); PMID 11517919, 16288908, 17005722
- CDKN1C (cyclin dependent kinase inhibitor 1C): ExTRI2; PMID 32816913
- RUNX2 (RUNX family transcription factor 2): ExTRI2, TFactS, Pavlidis2021 (8 up, 0 down); PMID 16575901, 16043491, 24692107, 27522523, 36401086, 33846764, 28621459
- IL2RB (interleukin 2 receptor subunit beta): ExTRI2 (3 up, 0 down); PMID 3924999, 20727791
- MMP9 (matrix metallopeptidase 9): ExTRI2 (3 up, 0 down); PMID 34309413, 33001017
- PPARG (peroxisome proliferator activated receptor gamma): TFactS; PMID 15665104
- MAP1B (microtubule associated protein 1B): ExTRI2 (2 up, 0 down); PMID 34700040
- CEACAM6 (CEA cell adhesion molecule 6): TFactS; PMID 15890249

Repressed targets (28):
- KLRK1 (killer cell lectin like receptor K1): ExTRI2; PMID 36562825
- FOXP3 (forkhead box P3): ExTRI2 (0 up, 6 down); PMID 32422593, 27111144, 25978037, 33176163
- CD274 (CD274 molecule): ExTRI2; PMID 36239683
- CD4 (CD4 molecule): ExTRI2, TFactS, GEREDB, NTNU Curated (10 up, 6 down); PMID 16585583, 24836425, 27111144, 24847765, 30045946
- KLRG1 (killer cell lectin like receptor G1): ExTRI2; PMID 34168650
- NANOG (Nanog homeobox): ExTRI2 (1 up, 1 down); PMID 32587136, 26459597
- SPI1 (Spi-1 proto-oncogene): ExTRI2; PMID 34917097
- CEBPA (CCAAT enhancer binding protein alpha): TFactS; PMID 10937998
- IFNG (interferon gamma): ExTRI2, CytReg, NTNU Curated (3 up, 8 down); PMID 26714756, 19648923, 25355919, 30837262, 29345057
- IL4 (interleukin 4): ExTRI2 (1 up, 1 down); PMID 20980261, 28404635
- IL17A (interleukin 17A): ExTRI2, NTNU Curated (1 up, 17 down); PMID 21339363, 21935461, 29632143, 32868391
- MIR200C (microRNA 200c): ExTRI2 (0 up, 2 down); PMID 33552250, 29091867
- TPO (thyroid peroxidase): TFactS; PMID 17400807
- ITGAE (integrin subunit alpha E): ExTRI2 (0 up, 2 down); PMID 32268106
- CTLA4 (cytotoxic T-lymphocyte associated protein 4): ExTRI2 (0 up, 4 down); PMID 33372138
- PDCD1 (programmed cell death 1): ExTRI2 (0 up, 2 down); PMID 37741305, 27533016
- ID2 (inhibitor of DNA binding 2): ExTRI2; PMID 31300510, 32868912
- GZMB (granzyme B): ExTRI2 (1 up, 4 down); PMID 35460379, 26714756, 28723565, 28973925, 34917097
- TCF7L2 (transcription factor 7 like 2): ExTRI2; PMID 20654575
- MAF (MAF bZIP transcription factor): ExTRI2 (0 up, 2 down); PMID 31142588
- RORC (RAR related orphan receptor C): ExTRI2; PMID 27111144
- BCL2L11 (BCL2 like 11): ExTRI2; PMID 32341523, 19717519
- PRDM1 (PR/SET domain 1): ExTRI2 (0 up, 7 down); PMID 26214740, 32341523, 31300510, 30837262, 25355919, 28652395
- MIR185 (microRNA 185): ExTRI2; PMID 31217502
- LAG3 (lymphocyte activating 3): ExTRI2 (0 up, 3 down); PMID 33372138, 37741305, 27533016
- TBX21 (T-box transcription factor 21): ExTRI2 (0 up, 3 down); PMID 31300510, 36562825, 25355919
- IL7R (interleukin 7 receptor): ExTRI2; PMID 21339363
- CDKN1A (cyclin dependent kinase inhibitor 1A): ExTRI2; PMID 22778133

Targets with no sign in the literature, given a positive sign by the database's default rules (34):
- ZIC5 (Zic family zinc finger 5): ExTRI2; PMID 24648413
- ST8SIA6 (ST8 alpha-N-acetyl-neuraminide alpha-2,8-sialyltransferase 6): ExTRI2; PMID 30045946
- FYRD1 (FYRN and FYRC domains INO80 complex interactor 1): ExTRI2; PMID 1836958
- CYP2E1 (cytochrome P450 family 2 subfamily E member 1): ExTRI2; PMID 30976847
- GPRC6A (G protein-coupled receptor class C group 6 member A): ExTRI2; PMID 29358218
- TRAC (T cell receptor alpha constant): ExTRI2; PMID 1836958
- SGMS2 (sphingomyelin synthase 2): ExTRI2; PMID 33234712
- MFN2 (mitofusin 2): ExTRI2; PMID 37346934
- MYB (MYB proto-oncogene, transcription factor): ExTRI2; PMID 32868912
- MTFP1 (mitochondrial fission process 1): ExTRI2; PMID 31337818
- TRAJ60 (T cell receptor alpha joining 60 (pseudogene)): ExTRI2; PMID 1827138
- CD2 (CD2 molecule): ExTRI2; PMID 8780159
- PPP3CA (protein phosphatase 3 catalytic subunit alpha): ExTRI2; PMID 24648413
- LGR5 (leucine rich repeat containing G protein-coupled receptor 5): ExTRI2; PMID 27433921
- SLC8A3 (solute carrier family 8 member A3): ExTRI2; PMID 33234712
- TRBV20OR9-2 (T cell receptor beta variable 20/OR9-2 (non-functional)): ExTRI2; PMID 8780159
- BGLAP (bone gamma-carboxyglutamate protein): ExTRI2; PMID 29358218
- CD1D (CD1d molecule): NTNU Curated; PMID 15100293
- NR5A2 (nuclear receptor subfamily 5 group A member 2): ExTRI2; PMID 24648413
- MLLT11 (MLLT11 transcription factor 7 cofactor): ExTRI2; PMID 38075552
- ZFP36L2 (ZFP36 like 2 zinc finger CCCH-type): ExTRI2; PMID 32868912
- LETMD1 (LETM1 domain containing 1): ExTRI2; PMID 19435525, 35422931
- MYCN (MYCN proto-oncogene, bHLH transcription factor): ExTRI2; PMID 32868912
- LCK (LCK proto-oncogene, Src family tyrosine kinase): ExTRI2; PMID 8780159
- UCP1 (uncoupling protein 1): ExTRI2; PMID 29358218
- SOX1 (SRY-box transcription factor 1): ExTRI2; PMID 25945099
- COL1A1 (collagen type I alpha 1 chain): ExTRI2; PMID 33234712
- FYN (FYN proto-oncogene, Src family tyrosine kinase): ExTRI2; PMID 32868912
- CLU (clusterin): ExTRI2; PMID 17634137
- DTX1 (deltex E3 ubiquitin ligase 1): ExTRI2; PMID 32868912
- LYL1 (LYL1 basic helix-loop-helix family member): ExTRI2; PMID 32868912
- NHERF1 (NHERF family PDZ scaffold protein 1): ExTRI2; PMID 29551770
- AXIN2 (axin 2): DoRothEA_A
- ADGRE5 (adhesion G protein-coupled receptor E5): ExTRI2; PMID 16929497
